MNXR185852: reaction in the MetaNetX namespace

Reaction: (S)-beta-hydroxy-L-tryptophan + ACP = Beta-hydroxy-Trp-Tryptophanyl-CP + H2O
Not balanced or not checked.
Compounds:
- (S)-beta-hydroxy-L-tryptophan (MNXM1100733; metacycM:CPD-18538), C11H12N2O3, charge 0, SMILES [NH3+][C@H](C(=O)[O-])[C@@H](O)C1=CNC2=C1C=CC=C2
- ACP (MNXM740696; seedM:cpd11493)
- Beta-hydroxy-Trp-Tryptophanyl-CP (MNXM1101017; seedM:cpd36387), C25H37N5O10PS*2, charge 1, SMILES [*][NH2+][C@@H](COP(=O)([O-])OCC(C)(C)[C@@H](O)C(=O)NCCC(=O)NCCSC(=O)[C@@H]([NH3+])[C@@H](O)C1=CNC2=CC=CC=C21)C([*])=O
- H2O (WATER; mnx:WATER), H2O, charge 0, SMILES [H]O[H]

The same reaction in each source database:
- ModelSEED rxn44655: H2O + Beta-hydroxy-Trp-Tryptophanyl-CP = H+ + ACP + (S)-beta-hydroxy-L-tryptophan
